Organism: Homo sapiens
Source: CORUM
Purification: affinity chromatography technology
Reference: PMID 11358957

Subunits (3):
- ITGA3 (integrin subunit alpha 3): Integrin alpha-3
- ITGB1 (integrin subunit beta 1): Integrin beta-1
- THBS1 (thrombospondin 1): Thrombospondin-1

Complex: ITGA3-ITGB1-THBS1 complex
Synonyms: integrin complex
Functions: cell adhesion
